Upregulation of HSP70 and the phosphorylation of STAT1 induced by bortezomib (BTZ) decrease the cytotoxic activity against ovarian cancer cells
Phosphorylation of signal transducer and activator of transcription 1 reduces bortezomib-mediated apoptosis in cancer cells. C Kao, et al. Cell Death Dis. 2013 Feb;4(2):e512. PMC3734825, Figure 7

The upregulation of HSP70 and the phosphorylation of STAT1 induced by bortezomib (BTZ) decrease the cytotoxic activity against ovarian cancer cells. BTZ increased HSF-1 and transcriptionally upregulated HSP70, which subsequently induced STAT1 phosphorylation. Moreover, BTZ can induce the phosphorylation of STAT1 through the JAK signaling pathway. Notably, cisplatin and JAKi I significantly inhibited STAT1 phosphorylation and enhanced cytotoxicity in BTZ-treated cells. These results suggest the possibility to abolish or reduce BTZ chemoresistance in ovarian cancer by the addition of cisplatin or JAKi's

Automatic matches of the figure's words to Homo sapiens gene names (unchecked): STAT1, HSF1, BID, BAD
